SB 203580
Type: chemical
Organism: Homo sapiens
Identifier: CHEBI:90705

Targets:
SB 203580 (chemical) down-regulates MAPK11 by chemical inhibition. PMID 15208625
SB 203580 (chemical) down-regulates the activity of MAPK14 by chemical inhibition. PMID 22037378
SB 203580 (chemical) down-regulates MAPK14 by chemical inhibition. PMID 15208625, PMID 11606413, PMID 10702313, PMID 10512765